WIPF2: pathway-derived functional interactions
Reactome functional interaction network. Organism: Homo sapiens.

- WIPF2 is acted on by [catalysis] PTK2.
- WIPF2 is functionally linked, without direction, to [same complex, shared input] ACTB, ACTG1, ACTR2, ACTR3, ARPC1A, ARPC1B, ARPC2, ARPC3, ARPC4, ARPC5, CDC42, GRB2, NCK1, NCKIPSD, RHOJ, WAS, WASL.